SynGO synapse annotation of Scn2a
Organism: Mus musculus
Type: Gene Ontology causal activity model
Rationale: Sodium (ion) channel, located in the pre-synapse. Contributes to excitability of the synapse. 15/5/2017 Pim - Authors state: "Nav1.2 immunoparticles were always localised to the extrasynaptic plasma membrane." Localization to AZ membrane is therefore not in question.. Experimental description: p.17: Tissue PreparationOF-1 mice from the day of birth (P0) to adulthood obtained from the Animal House Facility of the School of Medicine of the University of Castilla-La Mancha were used in this study for RT-PCR and Western blots, and adult OF-1 mice were used for histoblots and immunohistochemical analysis at the light and electron microscopic level. -- Highlighted 10 May 2017
Gene products: Scn2a

Annotated activities:
1. activity of Scn2a [electron microscopy, immunodetection assay: PMID 22528969]
   occurs in: presynaptic membrane (part of glutamatergic synapse (part of cerebellum)) [PMID 22528969]